Possible Homo sapiens genes, matched automatically to the figure's text: STRA6, LRAT, CYP26A1, CYP26B1
Possible Mus musculus genes, matched automatically to the figure's text: Stra6, Lrat, Cyp26a1, Cyp26b1

Caption: A. CYP26A1, CYP26B1 and LRAT expression are low in normal cells which result in the “correct” amount of retinoic acid and expression of retinoic acid target genes to maintain and promote normal cell growth and differentiation. B. CYP26A1, CYP26B1 and LRAT show significant overexpression in metastatic colorectal cancer cells potentially reducing retinoic acid levels and retinoic acid target gene transcription which in turn significantly alters growth, differentiation and promotes a pro-metastatic phenotype. Stra6, stimulated by retinoic acid gene 6 receptor, this cell surface receptor promotes the intracellular uptake of retinol; RDH, retinol dehydrogenase; RALDH, retinaldehyde dehydrogenase.
Paper: The Expression and Prognostic Significance of Retinoic Acid Metabolising Enzymes in Colorectal Cancer. Gordon T. Brown, et al. PLoS One. 2014;9(3):e90776. PMC3946526, F6
Pathway figure: The Expression and Prognostic Significance of Retinoic Acid Metabolising Enzymes in Colorectal Cancer
